# Csnk1g3 (casein kinase 1, gamma 3)

Organism: Mus musculus
Source: PhosphoSitePlus kinase-substrate dataset
Notation: residue and position, then seven residues on each side, with modifiable residues in lower case

Substrates (1):
- Snca (synuclein, alpha): T64 EKtKEQVtNVGGAVV in Synuclein (in vivo, human kinase)
